rhto: Reactions with no subsystem (part 12 of 20)
Organism: Rhodotorula toruloides
2946 reactions and 324 genes.

1729. CDP-ethanolamine transport, cytoplasm-ER membrane (r_3541)
   CDP-ethanolamine [cytoplasm] <=> CDP-ethanolamine [endoplasmic reticulum membrane]
   Note: Modeling reaction required for intercellular transport, gene unknown

1730. CDP-choline transport, cytoplasm-ER membrane (r_3542)
   CDP-choline [cytoplasm] <=> CDP-choline [endoplasmic reticulum membrane]
   Note: Modeling reaction required for intercellular transport, gene unknown

1731. ATP transport, cytoplasm-ER membrane (r_3543)
   ATP [cytoplasm] <=> ATP [endoplasmic reticulum membrane]
   Note: Modeling reaction required for intercellular transport, gene unknown

1732. AMP transport, cytoplasm-ER membrane (r_3544)
   AMP [cytoplasm] <=> AMP [endoplasmic reticulum membrane]
   Note: Modeling reaction required for intercellular transport, gene unknown

1733. 1-phosphatidyl-1D-myo-inositol (1-16:0, 2-16:1) transport, cytoplasm-ER membrane (r_3562)
   1-phosphatidyl-1D-myo-inositol (1-16:0, 2-16:1) [cytoplasm] <=> 1-phosphatidyl-1D-myo-inositol (1-16:0, 2-16:1) [endoplasmic reticulum membrane]
   Note: Modeling reaction required for intercellular transport, gene unknown

1734. 1-phosphatidyl-1D-myo-inositol (1-16:0, 2-16:1) transport, ER membrane-Golgi membrane (r_3805)
   1-phosphatidyl-1D-myo-inositol (1-16:0, 2-16:1) [endoplasmic reticulum membrane] <=> 1-phosphatidyl-1D-myo-inositol (1-16:0, 2-16:1) [Golgi membrane]
   Note: Modeling reaction required for intercellular transport, gene unknown

1735. IPC synthase (PI (1-16:0, 2-16:1) ceramide-1 (C24)) (r_3428), EC 2.-.-.-
   ceramide-1 (C24) [Golgi] + 1-phosphatidyl-1D-myo-inositol (1-16:0, 2-16:1) [Golgi membrane] => inositol-P-ceramide A (C24) [Golgi] + diglyceride (1-16:0, 2-16:1) [Golgi membrane]
   Genes: RHTO_02119 and RHTO_06200
   Note: Included by getModelFromHomology

1736. IPC synthase (PI (1-16:0, 2-16:1) ceramide-1 (C26)) (r_3436), EC 2.-.-.-
   ceramide-1 (C26) [Golgi] + 1-phosphatidyl-1D-myo-inositol (1-16:0, 2-16:1) [Golgi membrane] => inositol-P-ceramide A (C26) [Golgi] + diglyceride (1-16:0, 2-16:1) [Golgi membrane]
   Genes: RHTO_02119 and RHTO_06200
   Note: Included by getModelFromHomology

1737. IPC synthase (PI (1-16:0, 2-16:1) ceramide-2 (C24)) (r_3460), EC 2.-.-.-
   ceramide-2 (C24) [Golgi] + 1-phosphatidyl-1D-myo-inositol (1-16:0, 2-16:1) [Golgi membrane] => inositol-P-ceramide B (C24) [Golgi] + diglyceride (1-16:0, 2-16:1) [Golgi membrane]
   Genes: RHTO_02119 and RHTO_06200
   Note: Included by getModelFromHomology

1738. IPC synthase (PI (1-16:0, 2-16:1) ceramide-2 (C26)) (r_3468), EC 2.-.-.-
   ceramide-2 (C26) [Golgi] + 1-phosphatidyl-1D-myo-inositol (1-16:0, 2-16:1) [Golgi membrane] => inositol-P-ceramide B (C26) [Golgi] + diglyceride (1-16:0, 2-16:1) [Golgi membrane]
   Genes: RHTO_02119 and RHTO_06200
   Note: Included by getModelFromHomology

1739. IPC synthase (PI (1-16:0, 2-16:1) ceramide-4 (C24)) (r_3492), EC 2.-.-.-
   ceramide-4 (C24) [Golgi] + 1-phosphatidyl-1D-myo-inositol (1-16:0, 2-16:1) [Golgi membrane] => inositol-P-ceramide D (C24) [Golgi] + diglyceride (1-16:0, 2-16:1) [Golgi membrane]
   Genes: RHTO_02119 and RHTO_06200
   Note: Included by getModelFromHomology

1740. IPC synthase (PI (1-16:0, 2-16:1) ceramide-4 (C26)) (r_3500), EC 2.-.-.-
   ceramide-4 (C26) [Golgi] + 1-phosphatidyl-1D-myo-inositol (1-16:0, 2-16:1) [Golgi membrane] => inositol-P-ceramide D (C26) [Golgi] + diglyceride (1-16:0, 2-16:1) [Golgi membrane]
   Genes: RHTO_02119 and RHTO_06200
   Note: Included by getModelFromHomology

1741. 1-phosphatidyl-1D-myo-inositol (1-16:0, 2-16:1) transport, ER membrane-vacuolar membrane (r_3837)
   1-phosphatidyl-1D-myo-inositol (1-16:0, 2-16:1) [endoplasmic reticulum membrane] <=> 1-phosphatidyl-1D-myo-inositol (1-16:0, 2-16:1) [vacuolar membrane]
   Note: Modeling reaction required for intercellular transport, gene unknown

1742. 1-phosphatidyl-1D-myo-inositol (1-16:0, 2-16:1) transport, ER membrane-cell envelope (r_3869)
   1-phosphatidyl-1D-myo-inositol (1-16:0, 2-16:1) [endoplasmic reticulum membrane] <=> 1-phosphatidyl-1D-myo-inositol (1-16:0, 2-16:1) [cell envelope]
   Note: Modeling reaction required for intercellular transport, gene unknown

1743. 1-phosphatidyl-1D-myo-inositol (1-16:0, 2-16:1) transport, ER membrane-nucleus (r_3929)
   1-phosphatidyl-1D-myo-inositol (1-16:0, 2-16:1) [endoplasmic reticulum membrane] <=> 1-phosphatidyl-1D-myo-inositol (1-16:0, 2-16:1) [nucleus]
   Note: Modeling reaction required for intercellular transport, gene unknown

1744. 1-phosphatidyl-1D-myo-inositol (1-16:1, 2-16:1) transport, cytoplasm-ER membrane (r_3563)
   1-phosphatidyl-1D-myo-inositol (1-16:1, 2-16:1) [cytoplasm] <=> 1-phosphatidyl-1D-myo-inositol (1-16:1, 2-16:1) [endoplasmic reticulum membrane]
   Note: Modeling reaction required for intercellular transport, gene unknown

1745. 1-phosphatidyl-1D-myo-inositol (1-16:1, 2-16:1) transport, ER membrane-Golgi membrane (r_3806)
   1-phosphatidyl-1D-myo-inositol (1-16:1, 2-16:1) [endoplasmic reticulum membrane] <=> 1-phosphatidyl-1D-myo-inositol (1-16:1, 2-16:1) [Golgi membrane]
   Note: Modeling reaction required for intercellular transport, gene unknown

1746. IPC synthase (PI (1-16:1, 2-16:1) ceramide-1 (C24)) (r_3429), EC 2.-.-.-
   ceramide-1 (C24) [Golgi] + 1-phosphatidyl-1D-myo-inositol (1-16:1, 2-16:1) [Golgi membrane] => inositol-P-ceramide A (C24) [Golgi] + diglyceride (1-16:1, 2-16:1) [Golgi membrane]
   Genes: RHTO_02119 and RHTO_06200
   Note: Included by getModelFromHomology

1747. IPC synthase (PI (1-16:1, 2-16:1) ceramide-1 (C26)) (r_3437), EC 2.-.-.-
   ceramide-1 (C26) [Golgi] + 1-phosphatidyl-1D-myo-inositol (1-16:1, 2-16:1) [Golgi membrane] => inositol-P-ceramide A (C26) [Golgi] + diglyceride (1-16:1, 2-16:1) [Golgi membrane]
   Genes: RHTO_02119 and RHTO_06200
   Note: Included by getModelFromHomology

1748. IPC synthase (PI (1-16:1, 2-16:1) ceramide-2 (C24)) (r_3461), EC 2.-.-.-
   ceramide-2 (C24) [Golgi] + 1-phosphatidyl-1D-myo-inositol (1-16:1, 2-16:1) [Golgi membrane] => inositol-P-ceramide B (C24) [Golgi] + diglyceride (1-16:1, 2-16:1) [Golgi membrane]
   Genes: RHTO_02119 and RHTO_06200
   Note: Included by getModelFromHomology

1749. IPC synthase (PI (1-16:1, 2-16:1) ceramide-2 (C26)) (r_3469), EC 2.-.-.-
   ceramide-2 (C26) [Golgi] + 1-phosphatidyl-1D-myo-inositol (1-16:1, 2-16:1) [Golgi membrane] => inositol-P-ceramide B (C26) [Golgi] + diglyceride (1-16:1, 2-16:1) [Golgi membrane]
   Genes: RHTO_02119 and RHTO_06200
   Note: Included by getModelFromHomology

1750. IPC synthase (PI (1-16:1, 2-16:1) ceramide-4 (C24)) (r_3493), EC 2.-.-.-
   ceramide-4 (C24) [Golgi] + 1-phosphatidyl-1D-myo-inositol (1-16:1, 2-16:1) [Golgi membrane] => inositol-P-ceramide D (C24) [Golgi] + diglyceride (1-16:1, 2-16:1) [Golgi membrane]
   Genes: RHTO_02119 and RHTO_06200
   Note: Included by getModelFromHomology

1751. IPC synthase (PI (1-16:1, 2-16:1) ceramide-4 (C26)) (r_3501), EC 2.-.-.-
   ceramide-4 (C26) [Golgi] + 1-phosphatidyl-1D-myo-inositol (1-16:1, 2-16:1) [Golgi membrane] => inositol-P-ceramide D (C26) [Golgi] + diglyceride (1-16:1, 2-16:1) [Golgi membrane]
   Genes: RHTO_02119 and RHTO_06200
   Note: Included by getModelFromHomology

1752. 1-phosphatidyl-1D-myo-inositol (1-16:1, 2-16:1) transport, ER membrane-vacuolar membrane (r_3838)
   1-phosphatidyl-1D-myo-inositol (1-16:1, 2-16:1) [endoplasmic reticulum membrane] <=> 1-phosphatidyl-1D-myo-inositol (1-16:1, 2-16:1) [vacuolar membrane]
   Note: Modeling reaction required for intercellular transport, gene unknown

1753. 1-phosphatidyl-1D-myo-inositol (1-16:1, 2-16:1) transport, ER membrane-cell envelope (r_3870)
   1-phosphatidyl-1D-myo-inositol (1-16:1, 2-16:1) [endoplasmic reticulum membrane] <=> 1-phosphatidyl-1D-myo-inositol (1-16:1, 2-16:1) [cell envelope]
   Note: Modeling reaction required for intercellular transport, gene unknown

1754. 1-phosphatidyl-1D-myo-inositol (1-16:1, 2-16:1) transport, ER membrane-nucleus (r_3930)
   1-phosphatidyl-1D-myo-inositol (1-16:1, 2-16:1) [endoplasmic reticulum membrane] <=> 1-phosphatidyl-1D-myo-inositol (1-16:1, 2-16:1) [nucleus]
   Note: Modeling reaction required for intercellular transport, gene unknown

1755. 1-phosphatidyl-1D-myo-inositol (1-18:1, 2-16:1) transport, cytoplasm-ER membrane (r_3565)
   1-phosphatidyl-1D-myo-inositol (1-18:1, 2-16:1) [cytoplasm] <=> 1-phosphatidyl-1D-myo-inositol (1-18:1, 2-16:1) [endoplasmic reticulum membrane]
   Note: Modeling reaction required for intercellular transport, gene unknown

1756. 1-phosphatidyl-1D-myo-inositol (1-18:1, 2-16:1) transport, ER membrane-Golgi membrane (r_3808)
   1-phosphatidyl-1D-myo-inositol (1-18:1, 2-16:1) [endoplasmic reticulum membrane] <=> 1-phosphatidyl-1D-myo-inositol (1-18:1, 2-16:1) [Golgi membrane]
   Note: Modeling reaction required for intercellular transport, gene unknown

1757. IPC synthase (PI (1-18:1, 2-16:1) ceramide-1 (C24)) (r_3431), EC 2.-.-.-
   ceramide-1 (C24) [Golgi] + 1-phosphatidyl-1D-myo-inositol (1-18:1, 2-16:1) [Golgi membrane] => inositol-P-ceramide A (C24) [Golgi] + diglyceride (1-18:1, 2-16:1) [Golgi membrane]
   Genes: RHTO_02119 and RHTO_06200
   Note: Included by getModelFromHomology

1758. IPC synthase (PI (1-18:1, 2-16:1) ceramide-1 (C26)) (r_3439), EC 2.-.-.-
   ceramide-1 (C26) [Golgi] + 1-phosphatidyl-1D-myo-inositol (1-18:1, 2-16:1) [Golgi membrane] => inositol-P-ceramide A (C26) [Golgi] + diglyceride (1-18:1, 2-16:1) [Golgi membrane]
   Genes: RHTO_02119 and RHTO_06200
   Note: Included by getModelFromHomology

1759. IPC synthase (PI (1-18:1, 2-16:1) ceramide-2 (C24)) (r_3463), EC 2.-.-.-
   ceramide-2 (C24) [Golgi] + 1-phosphatidyl-1D-myo-inositol (1-18:1, 2-16:1) [Golgi membrane] => inositol-P-ceramide B (C24) [Golgi] + diglyceride (1-18:1, 2-16:1) [Golgi membrane]
   Genes: RHTO_02119 and RHTO_06200
   Note: Included by getModelFromHomology

1760. IPC synthase (PI (1-18:1, 2-16:1) ceramide-2 (C26)) (r_3471), EC 2.-.-.-
   ceramide-2 (C26) [Golgi] + 1-phosphatidyl-1D-myo-inositol (1-18:1, 2-16:1) [Golgi membrane] => inositol-P-ceramide B (C26) [Golgi] + diglyceride (1-18:1, 2-16:1) [Golgi membrane]
   Genes: RHTO_02119 and RHTO_06200
   Note: Included by getModelFromHomology

1761. IPC synthase (PI (1-18:1, 2-16:1) ceramide-4 (C24)) (r_3495), EC 2.-.-.-
   ceramide-4 (C24) [Golgi] + 1-phosphatidyl-1D-myo-inositol (1-18:1, 2-16:1) [Golgi membrane] => inositol-P-ceramide D (C24) [Golgi] + diglyceride (1-18:1, 2-16:1) [Golgi membrane]
   Genes: RHTO_02119 and RHTO_06200
   Note: Included by getModelFromHomology

1762. IPC synthase (PI (1-18:1, 2-16:1) ceramide-4 (C26)) (r_3503), EC 2.-.-.-
   ceramide-4 (C26) [Golgi] + 1-phosphatidyl-1D-myo-inositol (1-18:1, 2-16:1) [Golgi membrane] => inositol-P-ceramide D (C26) [Golgi] + diglyceride (1-18:1, 2-16:1) [Golgi membrane]
   Genes: RHTO_02119 and RHTO_06200
   Note: Included by getModelFromHomology

1763. 1-phosphatidyl-1D-myo-inositol (1-18:1, 2-16:1) transport, ER membrane-vacuolar membrane (r_3840)
   1-phosphatidyl-1D-myo-inositol (1-18:1, 2-16:1) [endoplasmic reticulum membrane] <=> 1-phosphatidyl-1D-myo-inositol (1-18:1, 2-16:1) [vacuolar membrane]
   Note: Modeling reaction required for intercellular transport, gene unknown

1764. 1-phosphatidyl-1D-myo-inositol (1-18:1, 2-16:1) transport, ER membrane-cell envelope (r_3872)
   1-phosphatidyl-1D-myo-inositol (1-18:1, 2-16:1) [endoplasmic reticulum membrane] <=> 1-phosphatidyl-1D-myo-inositol (1-18:1, 2-16:1) [cell envelope]
   Note: Modeling reaction required for intercellular transport, gene unknown

1765. 1-phosphatidyl-1D-myo-inositol (1-18:1, 2-16:1) transport, ER membrane-nucleus (r_3932)
   1-phosphatidyl-1D-myo-inositol (1-18:1, 2-16:1) [endoplasmic reticulum membrane] <=> 1-phosphatidyl-1D-myo-inositol (1-18:1, 2-16:1) [nucleus]
   Note: Modeling reaction required for intercellular transport, gene unknown

1766. 1-phosphatidyl-1D-myo-inositol (1-16:0, 2-18:1) transport, cytoplasm-ER membrane (r_3566)
   1-phosphatidyl-1D-myo-inositol (1-16:0, 2-18:1) [cytoplasm] <=> 1-phosphatidyl-1D-myo-inositol (1-16:0, 2-18:1) [endoplasmic reticulum membrane]
   Note: Modeling reaction required for intercellular transport, gene unknown

1767. 1-phosphatidyl-1D-myo-inositol (1-16:0, 2-18:1) transport, ER membrane-Golgi membrane (r_3809)
   1-phosphatidyl-1D-myo-inositol (1-16:0, 2-18:1) [endoplasmic reticulum membrane] <=> 1-phosphatidyl-1D-myo-inositol (1-16:0, 2-18:1) [Golgi membrane]
   Note: Modeling reaction required for intercellular transport, gene unknown

1768. IPC synthase (PI (1-16:0, 2-18:1) ceramide-1 (C24)) (r_3432), EC 2.-.-.-
   ceramide-1 (C24) [Golgi] + 1-phosphatidyl-1D-myo-inositol (1-16:0, 2-18:1) [Golgi membrane] => inositol-P-ceramide A (C24) [Golgi] + diglyceride (1-16:0, 2-18:1) [Golgi membrane]
   Genes: RHTO_02119 and RHTO_06200
   Note: Included by getModelFromHomology

1769. IPC synthase (PI (1-16:0, 2-18:1) ceramide-1 (C26)) (r_3440), EC 2.-.-.-
   ceramide-1 (C26) [Golgi] + 1-phosphatidyl-1D-myo-inositol (1-16:0, 2-18:1) [Golgi membrane] => inositol-P-ceramide A (C26) [Golgi] + diglyceride (1-16:0, 2-18:1) [Golgi membrane]
   Genes: RHTO_02119 and RHTO_06200
   Note: Included by getModelFromHomology

1770. IPC synthase (PI (1-16:0, 2-18:1) ceramide-2 (C24)) (r_3464), EC 2.-.-.-
   ceramide-2 (C24) [Golgi] + 1-phosphatidyl-1D-myo-inositol (1-16:0, 2-18:1) [Golgi membrane] => inositol-P-ceramide B (C24) [Golgi] + diglyceride (1-16:0, 2-18:1) [Golgi membrane]
   Genes: RHTO_02119 and RHTO_06200
   Note: Included by getModelFromHomology

1771. IPC synthase (PI (1-16:0, 2-18:1) ceramide-2 (C26)) (r_3472), EC 2.-.-.-
   ceramide-2 (C26) [Golgi] + 1-phosphatidyl-1D-myo-inositol (1-16:0, 2-18:1) [Golgi membrane] => inositol-P-ceramide B (C26) [Golgi] + diglyceride (1-16:0, 2-18:1) [Golgi membrane]
   Genes: RHTO_02119 and RHTO_06200
   Note: Included by getModelFromHomology

1772. IPC synthase (PI (1-16:0, 2-18:1) ceramide-4 (C24)) (r_3496), EC 2.-.-.-
   ceramide-4 (C24) [Golgi] + 1-phosphatidyl-1D-myo-inositol (1-16:0, 2-18:1) [Golgi membrane] => inositol-P-ceramide D (C24) [Golgi] + diglyceride (1-16:0, 2-18:1) [Golgi membrane]
   Genes: RHTO_02119 and RHTO_06200
   Note: Included by getModelFromHomology

1773. IPC synthase (PI (1-16:0, 2-18:1) ceramide-4 (C26)) (r_3504), EC 2.-.-.-
   ceramide-4 (C26) [Golgi] + 1-phosphatidyl-1D-myo-inositol (1-16:0, 2-18:1) [Golgi membrane] => inositol-P-ceramide D (C26) [Golgi] + diglyceride (1-16:0, 2-18:1) [Golgi membrane]
   Genes: RHTO_02119 and RHTO_06200
   Note: Included by getModelFromHomology

1774. 1-phosphatidyl-1D-myo-inositol (1-16:0, 2-18:1) transport, ER membrane-vacuolar membrane (r_3841)
   1-phosphatidyl-1D-myo-inositol (1-16:0, 2-18:1) [endoplasmic reticulum membrane] <=> 1-phosphatidyl-1D-myo-inositol (1-16:0, 2-18:1) [vacuolar membrane]
   Note: Modeling reaction required for intercellular transport, gene unknown

1775. 1-phosphatidyl-1D-myo-inositol (1-16:0, 2-18:1) transport, ER membrane-cell envelope (r_3873)
   1-phosphatidyl-1D-myo-inositol (1-16:0, 2-18:1) [endoplasmic reticulum membrane] <=> 1-phosphatidyl-1D-myo-inositol (1-16:0, 2-18:1) [cell envelope]
   Note: Modeling reaction required for intercellular transport, gene unknown

1776. 1-phosphatidyl-1D-myo-inositol (1-16:0, 2-18:1) transport, ER membrane-nucleus (r_3933)
   1-phosphatidyl-1D-myo-inositol (1-16:0, 2-18:1) [endoplasmic reticulum membrane] <=> 1-phosphatidyl-1D-myo-inositol (1-16:0, 2-18:1) [nucleus]
   Note: Modeling reaction required for intercellular transport, gene unknown

1777. 1-phosphatidyl-1D-myo-inositol (1-16:1, 2-18:1) transport, cytoplasm-ER membrane (r_3567)
   1-phosphatidyl-1D-myo-inositol (1-16:1, 2-18:1) [cytoplasm] <=> 1-phosphatidyl-1D-myo-inositol (1-16:1, 2-18:1) [endoplasmic reticulum membrane]
   Note: Modeling reaction required for intercellular transport, gene unknown

1778. 1-phosphatidyl-1D-myo-inositol (1-16:1, 2-18:1) transport, ER membrane-Golgi membrane (r_3810)
   1-phosphatidyl-1D-myo-inositol (1-16:1, 2-18:1) [endoplasmic reticulum membrane] <=> 1-phosphatidyl-1D-myo-inositol (1-16:1, 2-18:1) [Golgi membrane]
   Note: Modeling reaction required for intercellular transport, gene unknown

1779. IPC synthase (PI (1-16:1, 2-18:1) ceramide-1 (C24)) (r_3433), EC 2.-.-.-
   ceramide-1 (C24) [Golgi] + 1-phosphatidyl-1D-myo-inositol (1-16:1, 2-18:1) [Golgi membrane] => inositol-P-ceramide A (C24) [Golgi] + diglyceride (1-16:1, 2-18:1) [Golgi membrane]
   Genes: RHTO_02119 and RHTO_06200
   Note: Included by getModelFromHomology

1780. IPC synthase (PI (1-16:1, 2-18:1) ceramide-1 (C26)) (r_3441), EC 2.-.-.-
   ceramide-1 (C26) [Golgi] + 1-phosphatidyl-1D-myo-inositol (1-16:1, 2-18:1) [Golgi membrane] => inositol-P-ceramide A (C26) [Golgi] + diglyceride (1-16:1, 2-18:1) [Golgi membrane]
   Genes: RHTO_02119 and RHTO_06200
   Note: Included by getModelFromHomology

1781. IPC synthase (PI (1-16:1, 2-18:1) ceramide-2 (C24)) (r_3465), EC 2.-.-.-
   ceramide-2 (C24) [Golgi] + 1-phosphatidyl-1D-myo-inositol (1-16:1, 2-18:1) [Golgi membrane] => inositol-P-ceramide B (C24) [Golgi] + diglyceride (1-16:1, 2-18:1) [Golgi membrane]
   Genes: RHTO_02119 and RHTO_06200
   Note: Included by getModelFromHomology

1782. IPC synthase (PI (1-16:1, 2-18:1) ceramide-2 (C26)) (r_3473), EC 2.-.-.-
   ceramide-2 (C26) [Golgi] + 1-phosphatidyl-1D-myo-inositol (1-16:1, 2-18:1) [Golgi membrane] => inositol-P-ceramide B (C26) [Golgi] + diglyceride (1-16:1, 2-18:1) [Golgi membrane]
   Genes: RHTO_02119 and RHTO_06200
   Note: Included by getModelFromHomology

1783. IPC synthase (PI (1-16:1, 2-18:1) ceramide-4 (C24)) (r_3497), EC 2.-.-.-
   ceramide-4 (C24) [Golgi] + 1-phosphatidyl-1D-myo-inositol (1-16:1, 2-18:1) [Golgi membrane] => inositol-P-ceramide D (C24) [Golgi] + diglyceride (1-16:1, 2-18:1) [Golgi membrane]
   Genes: RHTO_02119 and RHTO_06200
   Note: Included by getModelFromHomology

1784. IPC synthase (PI (1-16:1, 2-18:1) ceramide-4 (C26)) (r_3505), EC 2.-.-.-
   ceramide-4 (C26) [Golgi] + 1-phosphatidyl-1D-myo-inositol (1-16:1, 2-18:1) [Golgi membrane] => inositol-P-ceramide D (C26) [Golgi] + diglyceride (1-16:1, 2-18:1) [Golgi membrane]
   Genes: RHTO_02119 and RHTO_06200
   Note: Included by getModelFromHomology

1785. 1-phosphatidyl-1D-myo-inositol (1-16:1, 2-18:1) transport, ER membrane-vacuolar membrane (r_3842)
   1-phosphatidyl-1D-myo-inositol (1-16:1, 2-18:1) [endoplasmic reticulum membrane] <=> 1-phosphatidyl-1D-myo-inositol (1-16:1, 2-18:1) [vacuolar membrane]
   Note: Modeling reaction required for intercellular transport, gene unknown

1786. 1-phosphatidyl-1D-myo-inositol (1-16:1, 2-18:1) transport, ER membrane-cell envelope (r_3874)
   1-phosphatidyl-1D-myo-inositol (1-16:1, 2-18:1) [endoplasmic reticulum membrane] <=> 1-phosphatidyl-1D-myo-inositol (1-16:1, 2-18:1) [cell envelope]
   Note: Modeling reaction required for intercellular transport, gene unknown

1787. 1-phosphatidyl-1D-myo-inositol (1-16:1, 2-18:1) transport, ER membrane-nucleus (r_3934)
   1-phosphatidyl-1D-myo-inositol (1-16:1, 2-18:1) [endoplasmic reticulum membrane] <=> 1-phosphatidyl-1D-myo-inositol (1-16:1, 2-18:1) [nucleus]
   Note: Modeling reaction required for intercellular transport, gene unknown

1788. 1-phosphatidyl-1D-myo-inositol (1-18:1, 2-18:1) transport, cytoplasm-ER membrane (r_3569)
   1-phosphatidyl-1D-myo-inositol (1-18:1, 2-18:1) [cytoplasm] <=> 1-phosphatidyl-1D-myo-inositol (1-18:1, 2-18:1) [endoplasmic reticulum membrane]
   Note: Modeling reaction required for intercellular transport, gene unknown

1789. 1-phosphatidyl-1D-myo-inositol (1-18:1, 2-18:1) transport, ER membrane-Golgi membrane (r_3812)
   1-phosphatidyl-1D-myo-inositol (1-18:1, 2-18:1) [endoplasmic reticulum membrane] <=> 1-phosphatidyl-1D-myo-inositol (1-18:1, 2-18:1) [Golgi membrane]
   Note: Modeling reaction required for intercellular transport, gene unknown

1790. IPC synthase (PI (1-18:1, 2-18:1) ceramide-1 (C24)) (r_3435), EC 2.-.-.-
   ceramide-1 (C24) [Golgi] + 1-phosphatidyl-1D-myo-inositol (1-18:1, 2-18:1) [Golgi membrane] => inositol-P-ceramide A (C24) [Golgi] + diglyceride (1-18:1, 2-18:1) [Golgi membrane]
   Genes: RHTO_02119 and RHTO_06200
   Note: Included by getModelFromHomology

1791. IPC synthase (PI (1-18:1, 2-18:1) ceramide-1 (C26)) (r_3443), EC 2.-.-.-
   ceramide-1 (C26) [Golgi] + 1-phosphatidyl-1D-myo-inositol (1-18:1, 2-18:1) [Golgi membrane] => inositol-P-ceramide A (C26) [Golgi] + diglyceride (1-18:1, 2-18:1) [Golgi membrane]
   Genes: RHTO_02119 and RHTO_06200
   Note: Included by getModelFromHomology

1792. IPC synthase (PI (1-18:1, 2-18:1) ceramide-2 (C24)) (r_3467), EC 2.-.-.-
   ceramide-2 (C24) [Golgi] + 1-phosphatidyl-1D-myo-inositol (1-18:1, 2-18:1) [Golgi membrane] => inositol-P-ceramide B (C24) [Golgi] + diglyceride (1-18:1, 2-18:1) [Golgi membrane]
   Genes: RHTO_02119 and RHTO_06200
   Note: Included by getModelFromHomology

1793. IPC synthase (PI (1-18:1, 2-18:1) ceramide-2 (C26)) (r_3475), EC 2.-.-.-
   ceramide-2 (C26) [Golgi] + 1-phosphatidyl-1D-myo-inositol (1-18:1, 2-18:1) [Golgi membrane] => inositol-P-ceramide B (C26) [Golgi] + diglyceride (1-18:1, 2-18:1) [Golgi membrane]
   Genes: RHTO_02119 and RHTO_06200
   Note: Included by getModelFromHomology

1794. IPC synthase (PI (1-18:1, 2-18:1) ceramide-4 (C24)) (r_3499), EC 2.-.-.-
   ceramide-4 (C24) [Golgi] + 1-phosphatidyl-1D-myo-inositol (1-18:1, 2-18:1) [Golgi membrane] => inositol-P-ceramide D (C24) [Golgi] + diglyceride (1-18:1, 2-18:1) [Golgi membrane]
   Genes: RHTO_02119 and RHTO_06200
   Note: Included by getModelFromHomology

1795. IPC synthase (PI (1-18:1, 2-18:1) ceramide-4 (C26)) (r_3507), EC 2.-.-.-
   ceramide-4 (C26) [Golgi] + 1-phosphatidyl-1D-myo-inositol (1-18:1, 2-18:1) [Golgi membrane] => inositol-P-ceramide D (C26) [Golgi] + diglyceride (1-18:1, 2-18:1) [Golgi membrane]
   Genes: RHTO_02119 and RHTO_06200
   Note: Included by getModelFromHomology

1796. 1-phosphatidyl-1D-myo-inositol (1-18:1, 2-18:1) transport, ER membrane-vacuolar membrane (r_3844)
   1-phosphatidyl-1D-myo-inositol (1-18:1, 2-18:1) [endoplasmic reticulum membrane] <=> 1-phosphatidyl-1D-myo-inositol (1-18:1, 2-18:1) [vacuolar membrane]
   Note: Modeling reaction required for intercellular transport, gene unknown

1797. 1-phosphatidyl-1D-myo-inositol (1-18:1, 2-18:1) transport, ER membrane-cell envelope (r_3876)
   1-phosphatidyl-1D-myo-inositol (1-18:1, 2-18:1) [endoplasmic reticulum membrane] <=> 1-phosphatidyl-1D-myo-inositol (1-18:1, 2-18:1) [cell envelope]
   Note: Modeling reaction required for intercellular transport, gene unknown

1798. 1-phosphatidyl-1D-myo-inositol (1-18:1, 2-18:1) transport, ER membrane-nucleus (r_3936)
   1-phosphatidyl-1D-myo-inositol (1-18:1, 2-18:1) [endoplasmic reticulum membrane] <=> 1-phosphatidyl-1D-myo-inositol (1-18:1, 2-18:1) [nucleus]
   Note: Modeling reaction required for intercellular transport, gene unknown

1799. lauroyl-CoA transport, cytoplasm-lipid particle (r_3575)
   lauroyl-CoA [cytoplasm] <=> lauroyl-CoA [lipid particle]
   Note: Modeling reaction required for intercellular transport, gene unknown

1800. myristoyl-CoA transport, cytoplasm-lipid particle (r_3576)
   myristoyl-CoA [cytoplasm] <=> myristoyl-CoA [lipid particle]
   Note: Modeling reaction required for intercellular transport, gene unknown

1801. palmitoyl-CoA transport, cytoplasm-lipid particle (r_3577)
   palmitoyl-CoA [cytoplasm] <=> palmitoyl-CoA [lipid particle]
   Note: Modeling reaction required for intercellular transport, gene unknown

1802. palmitoleoyl-CoA transport, cytoplasm-lipid particle (r_3578)
   palmitoleoyl-CoA(4-) [cytoplasm] <=> palmitoleoyl-CoA(4-) [lipid particle]
   Note: Modeling reaction required for intercellular transport, gene unknown

1803. stearoyl-CoA transport, cytoplasm-lipid particle (r_3579)
   stearoyl-CoA [cytoplasm] <=> stearoyl-CoA [lipid particle]
   Note: Modeling reaction required for intercellular transport, gene unknown

1804. oleoyl-CoA transport, cytoplasm-lipid particle (r_3580)
   oleoyl-CoA [cytoplasm] <=> oleoyl-CoA [lipid particle]
   Note: Modeling reaction required for intercellular transport, gene unknown

1805. glycerol 3-phosphate transport, cytoplasm-lipid particle (r_3581)
   glycerol 3-phosphate [cytoplasm] <=> glycerol 3-phosphate [lipid particle]
   Note: Modeling reaction required for intercellular transport, gene unknown

1806. NADPH transport, cytoplasm-lipid particle (r_3583)
   NADPH [cytoplasm] <=> NADPH [lipid particle]
   Note: Modeling reaction required for intercellular transport, gene unknown

1807. ATP transport, cytoplasm-lipid particle (r_3585)
   ATP [cytoplasm] <=> ATP [lipid particle]
   Note: Modeling reaction required for intercellular transport, gene unknown

1808. AMP transport, cytoplasm-lipid particle (r_3586)
   AMP [cytoplasm] <=> AMP [lipid particle]
   Note: Modeling reaction required for intercellular transport, gene unknown

1809. diphosphate transport, cytoplasm-lipid particle (r_3587)
   diphosphate [cytoplasm] <=> diphosphate [lipid particle]
   Note: Modeling reaction required for intercellular transport, gene unknown

1810. H2O transport, cytoplasm-lipid particle (r_3596)
   H2O [cytoplasm] <=> H2O [lipid particle]
   Note: Modeling reaction required for intercellular transport, gene unknown

1811. glycerol transport, lipid particle-cytoplasm (r_3597)
   glycerol [lipid particle] <=> glycerol [cytoplasm]
   Note: Modeling reaction required for intercellular transport, gene unknown

1812. glycerol transport via channel (r_1172)
   glycerol [cytoplasm] => glycerol [extracellular]
   Genes: RHTO_03090
   Note: Included by getModelFromHomology

1813. glycerol transport (r_1171)
   glycerol [extracellular] + H+ [extracellular] => glycerol [cytoplasm] + H+ [cytoplasm]
   Genes: RHTO_03685 or RHTO_03825
   Note: Included by getModelFromHomology

1814. docosanoyl-CoA transport, lipid particle-cytoplasm (r_3598)
   docosanoyl-CoA [lipid particle] <=> docosanoyl-CoA [cytoplasm]
   Note: Modeling reaction required for intercellular transport, gene unknown

1815. docosanoyl-CoA transport, cytoplasm-ER membrane (r_3522)
   docosanoyl-CoA [cytoplasm] <=> docosanoyl-CoA [endoplasmic reticulum membrane]
   Note: Modeling reaction required for intercellular transport, gene unknown

1816. docosanoyl-CoA transport, cell envelope-cytoplasm (r_3613)
   docosanoyl-CoA [cell envelope] <=> docosanoyl-CoA [cytoplasm]
   Note: Modeling reaction required for intercellular transport, gene unknown

1817. ATP transport, cytoplasm-cell envelope (r_3601)
   ATP [cytoplasm] <=> ATP [cell envelope]
   Note: Modeling reaction required for intercellular transport, gene unknown

1818. ADP transport, cytoplasm-cell envelope (r_3602)
   ADP [cytoplasm] <=> ADP [cell envelope]
   Note: Modeling reaction required for intercellular transport, gene unknown

1819. H+ transport, cytoplasm-cell envelope (r_3603)
   H+ [cytoplasm] <=> H+ [cell envelope]
   Note: Modeling reaction required for intercellular transport, gene unknown

1820. H2O transport, cytoplasm-cell envelope (r_3604)
   H2O [cytoplasm] <=> H2O [cell envelope]
   Note: Modeling reaction required for intercellular transport, gene unknown

1821. phosphate transport, cytoplasm-cell envelope (r_3605)
   phosphate [cytoplasm] <=> phosphate [cell envelope]
   Note: Modeling reaction required for intercellular transport, gene unknown

1822. icosanoyl-CoA transport, cell envelope-cytoplasm (r_3612)
   icosanoyl-CoA [cell envelope] <=> icosanoyl-CoA [cytoplasm]
   Note: Modeling reaction required for intercellular transport, gene unknown

1823. icosanoyl-CoA transport, cytoplasm-ER membrane (r_3521)
   icosanoyl-CoA [cytoplasm] <=> icosanoyl-CoA [endoplasmic reticulum membrane]
   Note: Modeling reaction required for intercellular transport, gene unknown

1824. tetracosanoyl-CoA transport, cell envelope-cytoplasm (r_3614)
   tetracosanoyl-CoA [cell envelope] <=> tetracosanoyl-CoA [cytoplasm]
   Note: Modeling reaction required for intercellular transport, gene unknown

1825. tetracosanoyl-CoA transport (r_2063)
   tetracosanoyl-CoA [cytoplasm] <=> tetracosanoyl-CoA [endoplasmic reticulum]
   Note: Modeling reaction required for intercellular transport, gene unknown

1826. tetracosanoyl-CoA transport, cytoplasm-ER membrane (r_3523)
   tetracosanoyl-CoA [cytoplasm] <=> tetracosanoyl-CoA [endoplasmic reticulum membrane]
   Note: Modeling reaction required for intercellular transport, gene unknown

1827. tetracosanoyl-CoA transport, lipid particle-cytoplasm (r_3599)
   tetracosanoyl-CoA [lipid particle] <=> tetracosanoyl-CoA [cytoplasm]
   Note: Modeling reaction required for intercellular transport, gene unknown

1828. hexacosanoyl-CoA transport, cell envelope-cytoplasm (r_3615)
   hexacosanoyl-CoA [cell envelope] <=> hexacosanoyl-CoA [cytoplasm]
   Note: Modeling reaction required for intercellular transport, gene unknown

1829. hexacosanoyl-CoA transport (r_1833)
   hexacosanoyl-CoA [cytoplasm] <=> hexacosanoyl-CoA [endoplasmic reticulum]
   Note: Modeling reaction required for intercellular transport, gene unknown

1830. hexacosanoyl-CoA transport, cytoplasm-ER membrane (r_3524)
   hexacosanoyl-CoA [cytoplasm] <=> hexacosanoyl-CoA [endoplasmic reticulum membrane]
   Note: Modeling reaction required for intercellular transport, gene unknown

1831. hexacosanoyl-CoA transport, lipid particle-cytoplasm (r_3600)
   hexacosanoyl-CoA [lipid particle] <=> hexacosanoyl-CoA [cytoplasm]
   Note: Modeling reaction required for intercellular transport, gene unknown

1832. 1-phosphatidyl-1D-myo-inositol 4,5-bisphosphate (1-16:0, 2-16:1) transport, cell envelope-cytoplasm (r_3616)
   1-phosphatidyl-1D-myo-inositol 4,5-bisphosphate (1-16:0, 2-16:1) [cell envelope] <=> 1-phosphatidyl-1D-myo-inositol 4,5-bisphosphate (1-16:0, 2-16:1) [cytoplasm]
   Note: Modeling reaction required for intercellular transport, gene unknown

1833. 1-phosphatidyl-1D-myo-inositol 4,5-bisphosphate (1-16:0, 2-16:1) transport, nucleus-cytoplasm (r_3632)
   1-phosphatidyl-1D-myo-inositol 4,5-bisphosphate (1-16:0, 2-16:1) [nucleus] <=> 1-phosphatidyl-1D-myo-inositol 4,5-bisphosphate (1-16:0, 2-16:1) [cytoplasm]
   Note: Modeling reaction required for intercellular transport, gene unknown

1834. 1-phosphatidyl-1D-myo-inositol 4,5-bisphosphate (1-16:0, 2-16:1) SLIME rxn (t_1460)
   1-phosphatidyl-1D-myo-inositol 4,5-bisphosphate (1-16:0, 2-16:1) => 0.809 1-phosphatidyl-1D-myo-inositol backbone + 0.25642 C16:0 chain + 0.2544 C16:1 chain  (cytoplasm)

1835. 1-phosphatidyl-1D-myo-inositol 4,5-bisphosphate (1-16:1, 2-16:1) transport, cell envelope-cytoplasm (r_3617)
   1-phosphatidyl-1D-myo-inositol 4,5-bisphosphate (1-16:1, 2-16:1) [cell envelope] <=> 1-phosphatidyl-1D-myo-inositol 4,5-bisphosphate (1-16:1, 2-16:1) [cytoplasm]
   Note: Modeling reaction required for intercellular transport, gene unknown

1836. 1-phosphatidyl-1D-myo-inositol 4,5-bisphosphate (1-16:1, 2-16:1) transport, nucleus-cytoplasm (r_3633)
   1-phosphatidyl-1D-myo-inositol 4,5-bisphosphate (1-16:1, 2-16:1) [nucleus] <=> 1-phosphatidyl-1D-myo-inositol 4,5-bisphosphate (1-16:1, 2-16:1) [cytoplasm]
   Note: Modeling reaction required for intercellular transport, gene unknown

1837. 1-phosphatidyl-1D-myo-inositol 4,5-bisphosphate (1-16:1, 2-16:1) SLIME rxn (t_1461)
   1-phosphatidyl-1D-myo-inositol 4,5-bisphosphate (1-16:1, 2-16:1) => 0.80698 1-phosphatidyl-1D-myo-inositol backbone + 0.5088 C16:1 chain  (cytoplasm)

1838. 1-phosphatidyl-1D-myo-inositol 4,5-bisphosphate (1-18:0, 2-16:1) transport, cell envelope-cytoplasm (r_3618)
   1-phosphatidyl-1D-myo-inositol 4,5-bisphosphate (1-18:0, 2-16:1) [cell envelope] <=> 1-phosphatidyl-1D-myo-inositol 4,5-bisphosphate (1-18:0, 2-16:1) [cytoplasm]
   Note: Modeling reaction required for intercellular transport, gene unknown

1839. 1-phosphatidyl-1D-myo-inositol 4,5-bisphosphate (1-18:0, 2-16:1) transport, nucleus-cytoplasm (r_3634)
   1-phosphatidyl-1D-myo-inositol 4,5-bisphosphate (1-18:0, 2-16:1) [nucleus] <=> 1-phosphatidyl-1D-myo-inositol 4,5-bisphosphate (1-18:0, 2-16:1) [cytoplasm]
   Note: Modeling reaction required for intercellular transport, gene unknown

1840. 1-phosphatidyl-1D-myo-inositol 4,5-bisphosphate (1-18:0, 2-16:1) SLIME rxn (t_1462)
   1-phosphatidyl-1D-myo-inositol 4,5-bisphosphate (1-18:0, 2-16:1) => 0.83706 1-phosphatidyl-1D-myo-inositol backbone + 0.2544 C16:1 chain + 0.28448 C18:0 chain  (cytoplasm)

1841. 1-phosphatidyl-1D-myo-inositol 4,5-bisphosphate (1-18:1, 2-16:1) transport, cell envelope-cytoplasm (r_3619)
   1-phosphatidyl-1D-myo-inositol 4,5-bisphosphate (1-18:1, 2-16:1) [cell envelope] <=> 1-phosphatidyl-1D-myo-inositol 4,5-bisphosphate (1-18:1, 2-16:1) [cytoplasm]
   Note: Modeling reaction required for intercellular transport, gene unknown

1842. 1-phosphatidyl-1D-myo-inositol 4,5-bisphosphate (1-18:1, 2-16:1) transport, nucleus-cytoplasm (r_3635)
   1-phosphatidyl-1D-myo-inositol 4,5-bisphosphate (1-18:1, 2-16:1) [nucleus] <=> 1-phosphatidyl-1D-myo-inositol 4,5-bisphosphate (1-18:1, 2-16:1) [cytoplasm]
   Note: Modeling reaction required for intercellular transport, gene unknown

1843. 1-phosphatidyl-1D-myo-inositol 4,5-bisphosphate (1-18:1, 2-16:1) SLIME rxn (t_1463)
   1-phosphatidyl-1D-myo-inositol 4,5-bisphosphate (1-18:1, 2-16:1) => 0.83504 1-phosphatidyl-1D-myo-inositol backbone + 0.2544 C16:1 chain + 0.28246 C18:1 chain  (cytoplasm)

1844. 1-phosphatidyl-1D-myo-inositol 4,5-bisphosphate (1-16:0, 2-18:1) transport, cell envelope-cytoplasm (r_3620)
   1-phosphatidyl-1D-myo-inositol 4,5-bisphosphate (1-16:0, 2-18:1) [cell envelope] <=> 1-phosphatidyl-1D-myo-inositol 4,5-bisphosphate (1-16:0, 2-18:1) [cytoplasm]
   Note: Modeling reaction required for intercellular transport, gene unknown

1845. 1-phosphatidyl-1D-myo-inositol 4,5-bisphosphate (1-16:0, 2-18:1) transport, nucleus-cytoplasm (r_3636)
   1-phosphatidyl-1D-myo-inositol 4,5-bisphosphate (1-16:0, 2-18:1) [nucleus] <=> 1-phosphatidyl-1D-myo-inositol 4,5-bisphosphate (1-16:0, 2-18:1) [cytoplasm]
   Note: Modeling reaction required for intercellular transport, gene unknown

1846. 1-phosphatidyl-1D-myo-inositol 4,5-bisphosphate (1-16:0, 2-18:1) SLIME rxn (t_1464)
   1-phosphatidyl-1D-myo-inositol 4,5-bisphosphate (1-16:0, 2-18:1) => 0.83706 1-phosphatidyl-1D-myo-inositol backbone + 0.25642 C16:0 chain + 0.28246 C18:1 chain  (cytoplasm)

1847. 1-phosphatidyl-1D-myo-inositol 4,5-bisphosphate (1-16:1, 2-18:1) transport, cell envelope-cytoplasm (r_3621)
   1-phosphatidyl-1D-myo-inositol 4,5-bisphosphate (1-16:1, 2-18:1) [cell envelope] <=> 1-phosphatidyl-1D-myo-inositol 4,5-bisphosphate (1-16:1, 2-18:1) [cytoplasm]
   Note: Modeling reaction required for intercellular transport, gene unknown

1848. 1-phosphatidyl-1D-myo-inositol 4,5-bisphosphate (1-16:1, 2-18:1) transport, nucleus-cytoplasm (r_3637)
   1-phosphatidyl-1D-myo-inositol 4,5-bisphosphate (1-16:1, 2-18:1) [nucleus] <=> 1-phosphatidyl-1D-myo-inositol 4,5-bisphosphate (1-16:1, 2-18:1) [cytoplasm]
   Note: Modeling reaction required for intercellular transport, gene unknown

1849. 1-phosphatidyl-1D-myo-inositol 4,5-bisphosphate (1-16:1, 2-18:1) SLIME rxn (t_1465)
   1-phosphatidyl-1D-myo-inositol 4,5-bisphosphate (1-16:1, 2-18:1) => 0.83504 1-phosphatidyl-1D-myo-inositol backbone + 0.2544 C16:1 chain + 0.28246 C18:1 chain  (cytoplasm)

1850. 1-phosphatidyl-1D-myo-inositol 4,5-bisphosphate (1-18:0, 2-18:1) transport, cell envelope-cytoplasm (r_3622)
   1-phosphatidyl-1D-myo-inositol 4,5-bisphosphate (1-18:0, 2-18:1) [cell envelope] <=> 1-phosphatidyl-1D-myo-inositol 4,5-bisphosphate (1-18:0, 2-18:1) [cytoplasm]
   Note: Modeling reaction required for intercellular transport, gene unknown

1851. 1-phosphatidyl-1D-myo-inositol 4,5-bisphosphate (1-18:0, 2-18:1) transport, nucleus-cytoplasm (r_3638)
   1-phosphatidyl-1D-myo-inositol 4,5-bisphosphate (1-18:0, 2-18:1) [nucleus] <=> 1-phosphatidyl-1D-myo-inositol 4,5-bisphosphate (1-18:0, 2-18:1) [cytoplasm]
   Note: Modeling reaction required for intercellular transport, gene unknown

1852. 1-phosphatidyl-1D-myo-inositol 4,5-bisphosphate (1-18:0, 2-18:1) SLIME rxn (t_1466)
   1-phosphatidyl-1D-myo-inositol 4,5-bisphosphate (1-18:0, 2-18:1) => 0.86512 1-phosphatidyl-1D-myo-inositol backbone + 0.28448 C18:0 chain + 0.28246 C18:1 chain  (cytoplasm)

1853. 1-phosphatidyl-1D-myo-inositol 4,5-bisphosphate (1-18:1, 2-18:1) transport, cell envelope-cytoplasm (r_3623)
   1-phosphatidyl-1D-myo-inositol 4,5-bisphosphate (1-18:1, 2-18:1) [cell envelope] <=> 1-phosphatidyl-1D-myo-inositol 4,5-bisphosphate (1-18:1, 2-18:1) [cytoplasm]
   Note: Modeling reaction required for intercellular transport, gene unknown

1854. 1-phosphatidyl-1D-myo-inositol 4,5-bisphosphate (1-18:1, 2-18:1) transport, nucleus-cytoplasm (r_3639)
   1-phosphatidyl-1D-myo-inositol 4,5-bisphosphate (1-18:1, 2-18:1) [nucleus] <=> 1-phosphatidyl-1D-myo-inositol 4,5-bisphosphate (1-18:1, 2-18:1) [cytoplasm]
   Note: Modeling reaction required for intercellular transport, gene unknown